MTX2 (Homo sapiens): relations recorded in Comparative Toxicogenomics Database
Gene-to-gene relations here were derived automatically, often by joining two papers through a shared chemical. They need not mean that one gene acts on the other.

MTX2 has its state changed by AQP7 [PMID 11972053, 32406909]; AQP9 [PMID 11972053, 19341753, 32406909]; AS3MT [PMID 28537708, 32406909]; CTSL [PMID 23968587, 32406909]; GSTO1 [PMID 16930657, 32406909]; PNP [PMID 12928150, 19248796, 32406909]; SLCO1B1 [PMID 16479312, 32406909].
MTX2 is affected by (-)-epigallocatechin 3-gallate [PMID 22079256]; 2-methylcholine [PMID 21179406]; CGP 52608 [PMID 28238834]; arsenite(3-) [PMID 32406909]; benzo[a]pyrene diol epoxide I [PMID 19150397]; bisphenol F [PMID 31601247]; copper(II) sulfate [PMID 19549813]; dicrotophos [PMID 28302478]; fulvestrant [PMID 31601247]; ivermectin [PMID 32959892]; paracetamol [PMID 25704631]; potassium chromate [PMID 22079256]; valproic acid [PMID 29154799].
MTX2 is in a complex with G3BP1; RORA.